Relations of Homo sapiens PDE11A-AS1 in Comparative Toxicogenomics Database, through Pathway Commons

PDE11A-AS1 is affected by perfluorooctane-1-sulfonic acid [PMID 36864359].